Caption: Diacylglycerol kinase (DGK) signaling in vascular smooth muscle contraction. Agonist (A) binds to its receptor (R), stimulates PLC, liberating IP3 from DG (formally PIP2), or PLD, which produces PA. IP3 stimulates calcium (Ca2+) release from the sarcoplasmic reticulum. Ca2+ and DG activate PKC signaling pathway. DGK is activated directly by agonists, or indirectly by PI3K and PKC. DGK stimulates PKC, β2-Chimaerin, and vascular contraction. PLC, phospholipase C; PLD, phospholipase D; IP3, inositol trisphosphate; DG, diacylglycerol; PIP2, phosphatidylinositol bisphosphate; PA, phosphatidic acid; PKC, protein kinase C; PI3K, phosphatidylinositol 3-kinase; PC, phosphatidylcholine; CaM, calmodulin; MAPK, mitogen-activated protein kinase.
Paper: Diacylglycerol Kinase Inhibition and Vascular Function. Hyehun Choi, et al. Curr Enzym Inhib. ;5(3):148-152. PMC3086769, Fig. 1
Pathway figure: Diacylglycerol kinase (DGK) signaling in vascular smooth muscle contraction
